Pathway: naphthalene degradation
Organism: Pseudomonas aeruginosa

Class: Aromatic compound metabolism

Member: 1,2-dihydroxynaphthalene dioxygenase, gene nahC, UniProt P0A107, EC 1.13.11.56
  naphthalene-1,2-diol + O2 = 2-hydroxychromene-2-carboxylate + H(+) [RHEA:27310]
  Cofactors: Fe(2+)
  Function: Involved in the naphthalene catabolic pathway. Catalyzes the meta-cleavage of 1,2-dihydroxynaphthalene (1,2-DHN) to yield 2-hydroxychromene-2-carboxylic acid (By similarity).
Member: Naphthalene 1,2-dioxygenase system, ferredoxin component, gene ndoA, UniProt Q51493
  Cofactors: [2Fe-2S] cluster
  Function: Component of the naphthalene dioxygenase (NDO) multicomponent enzyme system which catalyzes the incorporation of both atoms of molecular oxygen into naphthalene to form cis-(1R,2S)-dihydroxy-1,2-dihydronaphthalene. Functions as an intermediate electron transfer protein via a specific interaction with iron sulfur protein components (ISP) (NdoB and NdoC).
  Evidence for the pathway: by similarity
Member: Naphthalene 1,2-dioxygenase system, large oxygenase component, gene ndoB, UniProt Q51494, EC 1.14.12.12
  naphthalene + NADH + O2 + H(+) = (1R,2S)-1,2-dihydronaphthalene-1,2-diol + NAD(+) [RHEA:19173]
  Cofactors: [2Fe-2S] cluster, Fe(2+)
  Evidence for the pathway: by similarity
Member: Naphthalene 1,2-dioxygenase system, small oxygenase component, gene ndoC, UniProt Q51495
  Function: Component of the naphthalene dioxygenase (NDO) multicomponent enzyme system which catalyzes the incorporation of both atoms of molecular oxygen into naphthalene to form cis-(1R,2S)-dihydroxy-1,2-dihydronaphthalene. The beta subunit seems to have a structural role in the holoenzyme.
  Evidence for the pathway: by similarity
Member: Trans-O-hydroxybenzylidenepyruvate hydratase-aldolase, gene pahE, UniProt P0A142, EC 4.1.2.45
  (3E)-4-(2-hydroxyphenyl)-2-oxobut-3-enoate + H2O = salicylaldehyde + pyruvate [RHEA:27389]
Member: Dibenzothiophene metabolism operon protein PahQ, gene pahQ, UniProt P0A145
  Function: May be involved in the conversion of 2-hydroxy-4-(2'-oxo-3,5-cyclohexadienyl)-buta-2,4-dienoate to cis-O-hydroxybenzylidenepyruvate.
